# trehalulose
KEGG glycan G01400
Also called: (Fru)1 (Glc)1

## Properties
Mass: 342.3
Composition: (Fru)1 (Glc)1

## Cross-references
CCSD
:
34464
34475
34655
41630
GlyTouCan:
G79358BE
JCGGDB:
JCGG-STR004578
